Reaction: (1R,6R)-2-(3-carboxylatopropanoyl)-6-hydroxycyclohexa-2,4-diene-1-carboxylate (CHEBI:58689) => 2-succinatobenzoate (CHEBI:18325) + water (CHEBI:15377)

Mechanism proposal 1 (rating 3 of 3): The dehydration is initiated by the abstraction of a proton from the C1, the carbon adjacent to the carboxylate group by Lys133, forming an enediolate anion intermediate. The negatively charged intermediate is stabilised by Lys235 through a cation-pi interaction to the cyclohexadienyl moiety and by Mg(II) ion through a bidentate coordination to the carboxylate group. Lys133 is also responsible for protonation of the departing water molecule.
Step 1. Lys133 abstracts a proton from the substrate.
Step 2. The intermediate eliminates water with concomitant deprotonation of Lys133 to form the final product and regenerate the enzyme's active site.
Chemical components: overall product formed, native state of enzyme regenerated, dehydration, overall reactant used, aromatic unimolecular elimination by the conjugate base, proton transfer
References: (PMID:14661953); (PMID:10978150); (PMID:22775324); (PMID:25556698)

Catalytic residues:
- Lys133 (Arg133 in PDB 1r6w chain A, CATH 3.20.20.120): proton acceptor, proton donor
- Asp161 (Asp161 in PDB 1r6w chain A, CATH 3.20.20.120): metal ligand
- Glu190 (Glu190 in PDB 1r6w chain A, CATH 3.20.20.120): metal ligand
- Asp213 (Asp213 in PDB 1r6w chain A, CATH 3.20.20.120): metal ligand
- Lys235 (Lys235 in PDB 1r6w chain A, CATH 3.20.20.120): electrostatic stabiliser

The enzyme is o-succinylbenzoate synthase (EC 4.2.1.113), M-CSA entry 689. Reference protein: menC (P29208) of Escherichia coli (strain K12).
o-Succinylbenzoate synthase (OSBS) is a member of the muconate lactonising enzyme subgroup of the enolase superfamily. It catalyses the exergonic dehydration reaction in the menaquinone biosynthesis pathway in which 2-succinyl-6-hydroxy-2,4-cyclohexadiene-1-carboxylate (SHCHC) is converted to o-succinylbenzoate.
